Curated chemical-gene interactions, Comparative Toxicogenomics Database
Organism: Pan troglodytes

Interactions in context:
- the compound inhibits the reaction [CYP3A4 protein results in increased oxidation of 7-benzyloxy-4-trifluoromethylcoumarin] (PMID 19299527)

Compound: Mifepristone (MeSH D015735)
